Pathway figure: CCM2 as a Scaffold for p38 MAPK Activation
Paper: Mouse preimplantation embryo responses to culture medium osmolarity include increased expression of CCM2 and p38 MAPK activation. Barry Fong, et al. BMC Dev Biol. 2007;7:2-2. PMC1781062, F1
Automatic matches of the figure's words to Homo sapiens gene names (unchecked): CCM2, MAP3K3, MAP2K3, MAP2K6, MAP2K4, MAPKAPK5, MAPKAPK2

Caption: CCM2 as a Scaffold for p38 MAPK Activation. As described in [26] the Rho-GTPase, RAC, is recruited to actin membrane ruffles by CCM2 following hyperosmotic stress, facilitating the activation of p38 MAPK. CCM2 acts as a scaffold binding to RAC, MAP3K3, and MAP2K3 to organize these components into a functional signaling module. We have included in this model the two additional upstream MAP2Ks to p38 MAPK: MAP2K6, a specific activator of p38 MAPK related to MAP2K3; and MAP2K4, which primarily activates the JNK/SAPK pathway, but can also phosphorylate p38 MAPK in vitro. These two kinases may contribute to activating p38 MAPK in response to hyperosmotic stress but unlikely via interactions with CCM2 [26]. Downstream substrates of p38 MAPK include MAPKAPK2 and MAPKAPK5. Figure adapted from Uhlik et al. [26].
